Kinetic measurements of one enzymatic reaction
Escherichia coli: 1-deoxy-D-xylulose-5-phosphate reductoisomerase (EC 1.1.1.267), dxr (P45568). Source: Characterization of 1-deoxy-D-xylulose 5-phosphate reductoisomerase, an enzyme involved in isopentenyl diphosphate biosynthesis, and identification of its catalytic amino acid residues (PMID 10787409).
  reverse direction; cofactor MnCl2; recombinant; pH 7.5, 37 °C; kcat/Km(1-Deoxy-D-xylulose 5-phosphate) 4e+07 M^-1 s^-1, concentration(1-Deoxy-D-xylulose 5-phosphate) 0.0003 M, kcat 9833 s^-1, Km(1-Deoxy-D-xylulose 5-phosphate) 0.00025 M, Km(NADPH) 7.4e-06 M, concentration(NADPH) 0.0003 M, concentration(MnCl2) 0.001 M
  reverse direction; cofactor Magnesium chloride; recombinant; pH 7.5, 37 °C; Km(1-Deoxy-D-xylulose 5-phosphate) 9.9e-05 M, Km(NADPH) 1.8e-05 M, kcat/Km(1-Deoxy-D-xylulose 5-phosphate) 2.167e+07 M^-1 s^-1, concentration(Magnesium chloride) 0.001 M, kcat 2167 s^-1, concentration(1-Deoxy-D-xylulose 5-phosphate) 0.0003 M, concentration(NADPH) 0.0003 M
  reverse direction; cofactor CoCl2; recombinant; pH 7.5, 37 °C; kcat/Km(1-Deoxy-D-xylulose 5-phosphate) 8.5e+07 M^-1 s^-1, kcat 5167 s^-1, concentration(1-Deoxy-D-xylulose 5-phosphate) 0.0003 M, Km(NADPH) 8.8e-06 M, Km(1-Deoxy-D-xylulose 5-phosphate) 6e-05 M, concentration(NADPH) 0.0003 M, concentration(CoCl2) 0.001 M
  reverse direction; cofactor MnCl2
Escherichia coli: 1-deoxy-D-xylulose-5-phosphate reductoisomerase (EC 1.1.1.267), dxr (P45568). Source: The crystal structure of E.coli 1-deoxy-D-xylulose-5-phosphate reductoisomerase in a ternary complex with the antimalarial compound fosmidomycin and NADPH reveals a tight-binding closed enzyme conformation (PMID 15567415).
  reverse direction; cofactor Mn2+; rate law Michaelis-Menten; recombinant; pH 7.8, 37 °C; concentration(Mn2+) 2e-06 to 0.002 M, concentration(unknown compound) 5e-09 M, concentration(1-Deoxy-D-xylulose 5-phosphate) 0.002 M, Km(Mn2+) 1.7e-05 ± 2e-06 M, concentration(NADPH) 0.0002 M
  reverse direction; cofactor Mg2+; rate law Michaelis-Menten; recombinant; pH 7.8, 37 °C; concentration(unknown compound) 5e-09 M, concentration(Mg2+) 5e-05 to 0.06 M, concentration(NADPH) 0.0002 M, concentration(1-Deoxy-D-xylulose 5-phosphate) 0.002 M, Km(Mg2+) 0.00021 ± 2e-05 M
  reverse direction; cofactor Co2+; rate law Michaelis-Menten; recombinant; pH 7.8, 37 °C; concentration(Co2+) 4e-07 to 0.0005 M, concentration(NADPH) 0.0002 M, Km(Co2+) 2e-06 ± 7e-07 M, concentration(unknown compound) 5e-09 M, concentration(1-Deoxy-D-xylulose 5-phosphate) 0.002 M
  reverse direction; cofactor Mn2+; rate law Michaelis-Menten; recombinant; pH 6, 37 °C; concentration(1-Deoxy-D-xylulose 5-phosphate) 0.002 M, concentration(Mn2+) 2e-06 to 0.002 M, concentration(unknown compound) 5e-08 M, Km(Mn2+) 0.00052 ± 6e-05 M, concentration(NADPH) 0.0002 M
  reverse direction; cofactor Mg2+; rate law Michaelis-Menten; recombinant; pH 6, 37 °C; concentration(NADPH) 0.0002 M, concentration(Mg2+) 5e-05 to 0.06 M, concentration(unknown compound) 5e-08 M, Km(Mg2+) 0.017 ± 0.002 M, concentration(1-Deoxy-D-xylulose 5-phosphate) 0.002 M
Escherichia coli: 1-deoxy-D-xylulose-5-phosphate reductoisomerase (EC 1.1.1.267), dxr (P45568). Source: Synthesis and evaluation of 1-deoxy-D-xylulose 5-phosphoric acid analogues as alternate substrates for methylerythritol phosphate synthase (PMID 15760175).
  reverse direction; rate law Michaelis-Menten; recombinant; pH 7.6, 37 °C; kcat 29 s^-1, Km(1-Deoxy-D-xylulose 5-phosphate) 5e-05 M, concentration(unknown compound) 2e-09 M, kcat/Km(1-Deoxy-D-xylulose 5-phosphate) 5.8e+05 M^-1 s^-1, concentration(NADPH) 0.00015 M
  reverse direction; inhibited by 1,1,1-Trifluoro-1-deoxy-D-xylulose 5-phosphate
  reverse direction; inhibited by 1,1-Difluoro-1-deoxy-D-xylulose 5-phosphate
  reverse direction; inhibited by (4S,5R)-3-Oxo-4,5-dihydroxyhex-6-yl phosphate
Escherichia coli: 1-deoxy-D-xylulose-5-phosphate reductoisomerase (EC 1.1.1.267), dxr (P45568). Source: Mechanistic studies with 2-C-methyl-D-erythritol 4-phosphate synthase from Escherichia coli (PMID 15938625).
  reverse direction; rate law Michaelis-Menten; recombinant; pH 7.6, 37 °C; concentration(unknown compound) 2e-09 M, concentration(1-Deoxy-D-xylulose 5-phosphate) 0 to 0.001 M, concentration(NADPH) 0.00015 M, kcat/Km(1-Deoxy-D-xylulose 5-phosphate) 6.44e+05 ± 7000 M^-1 s^-1, kcat 29 ± 1 s^-1, Km(1-Deoxy-D-xylulose 5-phosphate) 4.5e-05 ± 4e-06 M
  reverse direction; rate law Stopped-flow; recombinant; pH 7.6, 37 °C; concentration(unknown compound) 5e-05 M, kcat/Km(1-Deoxy-D-xylulose 5-phosphate) 1.217e+06 M^-1 s^-1, concentration(1-Deoxy-D-xylulose 5-phosphate) 0 to 0.001 M, kcat 61.15 ± 0.6167 s^-1, Km(1-Deoxy-D-xylulose 5-phosphate) 5e-05 ± 1e-05 M, concentration(NADPH) 2e-05 M

Reaction: NADP+ + 2-C-Methyl-D-erythritol 4-phosphate <-> H+ + NADPH + 1-Deoxy-D-xylulose 5-phosphate (SABIO-RK)